Transcription factor: Hnf1b (HNF1 homeobox B)
Species: Mus musculus
Database: TRRUST v2
Content: regulatory links found by sentence-based text mining and checked by hand

Activated targets (2):
- Mafb (MAF bZIP transcription factor B): PMID 16274963, 21098558
- Pkhd1 (polycystic kidney and hepatic disease 1): PMID 15067314, 15647252

Repressed targets (2):
- Socs3 (suppressor of cytokine signaling 3): PMID 18077349
- Kif12 (kinesin family member 12): PMID 19005009

Targets, direction not stated (3):
- Egr2 (early growth response 2): PMID 16495311
- Onecut1 (one cut domain, family member 1): PMID 16380477
- Pde4c (phosphodiesterase 4C, cAMP specific): PMID 21670265
